Reaction: formate:tetrahydrofolate ligase (ADP-forming)
KEGG reaction R00943

## Equation
Tetrahydrofolate + Formate + ATP <=> ADP + Orthophosphate + 10-Formyltetrahydrofolate

## Compounds
  ATP (C00002, C10H16N5O13P3)
  ADP (C00008, C10H15N5O10P2)
  Orthophosphate (C00009, H3PO4)
  Formate (C00058, CH2O2)
  Tetrahydrofolate (C00101, C19H23N7O6)
  10-Formyltetrahydrofolate (C00234, C20H23N7O7)

## Substrate-product pairs
  ATP / ADP (RC00002)
  Tetrahydrofolate / 10-Formyltetrahydrofolate (RC00026)
  Formate / 10-Formyltetrahydrofolate (RC00111)

## Pathways
  One carbon pool by folate (map00670)
  Other carbon fixation pathways (map00720)
  Metabolic pathways (map01100)
  Microbial metabolism in diverse environments (map01120)
  Carbon metabolism (map01200)
  Biosynthesis of cofactors (map01240)

## Modules
  C1-unit interconversion, prokaryotes (M00140)
  C1-unit interconversion, eukaryotes (M00141)
  Reductive acetyl-CoA pathway (Wood-Ljungdahl pathway) (M00377)

## Enzymes
  formate---tetrahydrofolate ligase (EC 6.3.4.3)

## Orthologs
  methylenetetrahydrofolate dehydrogenase (NADP+) / methenyltetrahydrofolate cyclohydrolase / formyltetrahydrofolate synthetase (MTHFD, K00288): human MTHFD1; budding yeast MIS1, ADE3
  formate--tetrahydrofolate ligase (fhs, K01938): Arabidopsis THFS
  monofunctional C1-tetrahydrofolate synthase, mitochondrial (MTHFD1L, K13402): human MTHFD1L

## Cross-references
  RHEA: 20224
